Targeting the cyclin D–cyclin-dependent kinase (CDK)4/6–retinoblastoma pathway with selective CDK 4/6 inhibitors in hormone receptor-positive breast cancer: rationale, current status, and future directions
Targeting the cyclin D–cyclin-dependent kinase (CDK)4/6–retinoblastoma pathway with selective CDK 4/6 inhibitors in hormone receptor-positive breast cancer: rationale, current status, and future directions. Laura Spring, et al. Discov Med. ;21(113):65-74. PMC5477652, F1

CDK cyclin-dependent kinase, E2F E2 transcription factor, ER estrogen receptor, GRB2 growth factor receptor-bound protein 2, HR+ hormone receptor-positive, mTOR mammalian target of rapamycin, PI3K phosphatidylinositol 3-kinase, Rb retinoblastoma, RTK receptor tyrosine kinase, S6K S6 kinase

Candidate Homo sapiens genes, from OCR of the figure and alias matching: GRB2, SHE, CDK6, CDK4, MTOR, SP1
